Compound: Betanin
KEGG compound C08540

Properties:
  Formula: C24H26N2O13
  Exact mass: 550.1435
  Mol weight: 550.47

Reactions:
  cyclo-Dopa 5-O-glucoside + Betalamic acid <=> Betanin + H2O (R08820)
  Betanidin + UDP-glucose <=> Betanin + UDP (R08822, EC 2.4.1.-)
  Betanin + 1-O-Feruloyl-beta-D-glucose <=> Lampranthin II + D-Glucose (R08823, EC 2.3.1.-)
  Betanin + UDP-glucuronate <=> Amaranthin + UDP (R08824, EC 2.4.1.-)

Pathways:
  Betalain biosynthesis (map00965)
  Metabolic pathways (map01100)
  Biosynthesis of secondary metabolites (map01110)

Modules:
  Betacyanin biosynthesis, L-tyrosine => amaranthin (M00961)

Classification:
  Phytochemical compounds > Amino acid related compounds > Betalains > Betacyanins
  Secondary metabolites in pathway maps [br08011.html] > Biosynthetic pathways and modules of secondary metabolites

Cross-references:
  CAS: 7659-95-2
  PubChem: 10733
  KNApSAcK: C00001584
  NIKKAJI: J208.046J
